A biochemical reaction

Equation
(S)-beta-Tyrosyl-[pcp] + FADH2 + Cl- + Oxygen + H+ <=> (S)-3-Chloro-beta-tyrosyl-[pcp] + FAD + 2 H2O

Compounds
  H2O (C00001, H2O)
  Oxygen (C00007, O2)
  FAD (C00016, C27H33N9O15P2)
  H+ (C00080, H)
  Cl- (C00698, Cl)
  FADH2 (C01352, C27H35N9O15P2)
  (S)-3-Chloro-beta-tyrosyl-[pcp] (C20810, C9H9ClNO2SR)
  (S)-beta-Tyrosyl-[pcp] (C21309, C9H10NO2SR)

Substrate-product pairs
  (S)-3-Chloro-beta-tyrosyl-[pcp] / (S)-beta-Tyrosyl-[pcp] (RC00949)

Pathways
  Biosynthesis of enediyne antibiotics (map01059)
  Metabolic pathways (map01100)
  Biosynthesis of secondary metabolites (map01110)

Modules
  C-1027 beta-amino acid moiety biosynthesis, tyrosine => 3-chloro-4,5-dihydroxy-beta-phenylalanyl-PCP (M00827)

This reaction is (S)-beta-tyrosyl-[pcp]:FADH2 oxidoreductase.
KEGG reaction R11368

Enzymes
  (EC 1.14.19.-)

Orthologs
  FAD-dependent halogenase (cepH, sgcC3, K16431)
  flavin reductase (sgcE6, mdpE6, K21185)
